Norethisterone and mestranol
KEGG drug D04462
Also called: Necon (TN)

[Properties]
  Component: Norethisterone, Mestranol

[Efficacy]
  Menstruation disorder agent

[Classification]
  Anatomical Therapeutic Chemical (ATC) classification > G GENITO URINARY SYSTEM AND SEX HORMONES > G03 SEX HORMONES AND MODULATORS OF THE GENITAL SYSTEM > G03F PROGESTOGENS AND ESTROGENS IN COMBINATION > G03FA Progestogens and estrogens, fixed combinations > G03FA01 Norethisterone and estrogen
  Anatomical Therapeutic Chemical (ATC) classification > G GENITO URINARY SYSTEM AND SEX HORMONES > G03 SEX HORMONES AND MODULATORS OF THE GENITAL SYSTEM > G03F PROGESTOGENS AND ESTROGENS IN COMBINATION > G03FB Progestogens and estrogens, sequential preparations > G03FB05 Norethisterone and estrogen

[Comment]
  ATC code: G03FA01 G03FB05

[Cross-references]
  PubChem: 17398115
